MNXR205454: reaction in the MetaNetX namespace

Reaction: tricosanoyl-CoA (MNXM1104122) + (S)-carnitine (MNXM1105736) = Tricosanoylcarnitine (MNXM1505101) + CoA (MNXM727276)
Mass and charge balanced.

The same reaction in each source database:
- VMH HMR_2906: Coenzyme A + Tricosanoylcarnitine => L-Carnitine + Tricosanoyl Coenzyme A
- VMH HMR_2908: Coenzyme A + Tricosanoylcarnitine => L-Carnitine + Tricosanoyl Coenzyme A
